Regulated entity: Av/b2 integrin
Type: complex
Organism: Homo sapiens
Identifier: SIGNOR-C176
Members: ITGB2, ITGAV

Curated causal relations that act on it:
- ECM (stimulus) up-regulates Av/b2 integrin (complex).
  Evidence (PMID 30889378; Homo sapiens): Upon binding to the extracellular matrix (ECM), the integrins organize the cytoskeleton and activate intracellular signaling, regulating complex cellular behaviors, including survival, proliferation, migration, and various cell fate transitions
- Kindlin (protein family: FERMT3, FERMT2, FERMT1) up-regulates the activity of Av/b2 integrin (complex) by binding.
  Evidence (PMID 29544897; Homo sapiens): Kindlins bind with β-integrin cytoplasmic tails and execute broad biological functions including directed cell migration, proliferation, differentiation and survival.
- TLN1 (Talin-1) up-regulates the activity of Av/b2 integrin (complex) by binding.
  Evidence (PMID 19118207; Mus musculus, blood platelet): Over the past 10 years, the binding of talin to the cytoplasmic tail of integrin-β subunits has been established to have a key role in integrin activation. Binding of the phosphotyrosinebinding (PTB)-domain-like subdomain of the protein 4.1, ezrin, radixin, moesin (FERM) domain of talin to the conserved WxxxNP(I/L)Y motif of the β-integrin tail permits additional weaker interactions between talin and the membrane-proximal region of the tail that trigger integrin activation, probably through the disruption of inhibitory interactions between α- and β-subunit cytoplasmic tails.
- DOK1 (Docking protein 1) down-regulates the activity of Av/b2 integrin (complex) by binding.
  Evidence (PMID 19118207; Homo sapiens): Integrins also bind to many PTBdomain-containing proteins (Calderwood et al., 2003) – including Dok1 and integrincytoplasmic-domain-associated protein 1 (ICAP1) – and these can compete with talin for binding to integrin and so can impair activation
- ITGB1BP1 (Integrin beta-1-binding protein 1) down-regulates the activity of Av/b2 integrin (complex) by binding.
  Evidence (PMID 19118207; Homo sapiens): Integrins also bind to many PTBdomain-containing proteins (Calderwood et al., 2003) – including Dok1 and integrincytoplasmic-domain-associated protein 1 (ICAP1) – and these can compete with talin for binding to integrin and so can impair activation
- ITGAV (Integrin alpha-V) is a component of Av/b2 integrin (complex).
  Evidence (PMID 16988024): Integrins are one of the major families of cell adhesion receptors (Humphries, 2000; Hynes, 2002). All integrins are non-covalently-linked, heterodimeric molecules containing an α and a β subunit. Both subunits are type I transmembrane proteins, containing large extracellular domains and mostly short cytoplasmic domains (Springer and Wang, 2004; Arnaout et al., 2005). Mammalian genomes contain 18 α subunit and 8 β subunit genes, and to date 24 different α,β combinations have been identified at the protein level. Although some subunits only appear in a single heterodimer, twelve integrins contain the β1 subunit, and five contain αV.
- ITGB2 (Integrin beta-2) is a component of Av/b2 integrin (complex).
  Evidence (PMID 16988024): Integrins are one of the major families of cell adhesion receptors (Humphries, 2000; Hynes, 2002). All integrins are non-covalently-linked, heterodimeric molecules containing an α and a β subunit. Both subunits are type I transmembrane proteins, containing large extracellular domains and mostly short cytoplasmic domains (Springer and Wang, 2004; Arnaout et al., 2005). Mammalian genomes contain 18 α subunit and 8 β subunit genes, and to date 24 different α,β combinations have been identified at the protein level. Although some subunits only appear in a single heterodimer, twelve integrins contain the β1 subunit, and five contain αV.